Ortholog: peroxisomal leader peptide-processing protease
KEGG ortholog K23012
Symbol: TYSND1
EC: 3.4.21.-

Functional classification
  KEGG Orthology (KO) > Brite Hierarchies > Protein families: metabolism > Peptidases and inhibitors
  Peptidases and inhibitors > Serine peptidases > Family S1: chymotrypsin family

Genes in model organisms
  Homo sapiens (human): TYSND1
  Mus musculus (house mouse): Tysnd1
  Drosophila melanogaster (fruit fly): CG3589
  Arabidopsis thaliana (thale cress): DEG15
  Rattus norvegicus (rat): Tysnd1
  Danio rerio (zebrafish): tysnd1
  Oryza sativa japonica (Japanese rice): 4339212

References
  Okumoto K et al. Two proteases, trypsin domain-containing 1 (Tysnd1) and peroxisomal lon protease (PsLon), cooperatively regulate fatty acid beta-oxidation in peroxisomal matrix. J Biol Chem 286:44367-79 (2011) doi:10.1074/jbc.M111.285197
